One subsystem of OptFlux repository model iCyn731, a genome-scale metabolic model of an organism that the file does not name: 49 reactions and 43 genes.
The model file names no subsystems; reactions are grouped by the subsystem or pathway that their identifiers have in BiGG, VMH, KEGG or MetaCyc, so a group may be only a fragment of its pathway.

reaction | equation | compartment | EC | gene rule | PMID
5-Aminolevulinate hydro-lyase(adding 5-aminolevulinate and | 2 5-Aminolevulinate => 2 H2O + H+ + Porphobilinogen | cytosol | 4.2.1.24 | Cyan7425_1073 | -
Porphobilinogen ammonia-lyase (polymerizing) | H2O + 4 Porphobilinogen => 4 NH3 + Hydroxymethylbilane | cytosol | 2.5.1.61 | Cyan7425_4968 | -
Hydroxymethylbilane hydro-lyase(cyclizing) | Hydroxymethylbilane => H2O + UroporphyrinogenIII | cytosol | 4.2.1.75 | Cyan7425_4844 | -
S-Adenosyl-L-methionine:uroporphyrin-III C-methyltransferase | 2 S-Adenosyl-L-methionine + UroporphyrinogenIII => 2 H+ + 2 S-Adenosyl-homocysteine + Precorrin 2 | cytosol | 2.1.1.107 | Cyan7425_3559 or Cyan7425_4844 | -
precorrin-3B C17-methyltransferase | S-Adenosyl-L-methionine + Precorrin 3A <=> H+ + S-Adenosyl-homocysteine + Cobalt-precorrin 4 | cytosol | 2.1.1.131 | Cyan7425_1675 | -
cobalt-precorrin-4 methyltransferase | S-Adenosyl-L-methionine + Cobalt-precorrin 4 <=> S-Adenosyl-homocysteine + Cobalt-precorrin 5 | cytosol | 2.1.1.133 | Cyan7425_1887 | -
S-Adenosyl-L-methionine:uroporphyrin-III C-methyltransferase | NAD + Precorrin 2 <=> NADH + H+ + Sirohydrochlorin | cytosol | 2.1.1.107 | Cyan7425_3559 or Cyan7425_4844 | -
sirohydrochlorin cobalt-lyase | 2 H+ + Sirohydrochlorin + Co2+ <=> Precorrin 2 | cytosol | 4.99.1.3 | Cyan7425_1197 | -
S-adenosyl-L-methionine:cobalt-factor-II C20-methyltransferase | S-Adenosyl-L-methionine + Precorrin 2 => H+ + S-Adenosyl-homocysteine + Precorrin 3A | cytosol | 2.1.1.130 | Cyan7425_1032 | -
Uroporphyrinogen-III carboxy-lyase | 4 H+ + UroporphyrinogenIII => 4 CO2 + CoproporphyrinogenIII | cytosol | 4.1.1.37 | Cyan7425_4408 | -
Coproporphyrinogen:oxygen oxidoreductase(decarboxylating) | O2 + 2 H+ + CoproporphyrinogenIII => 2 H2O + 2 CO2 + ProtoporphyrinogenIX | cytosol | 1.3.3.3 | Cyan7425_1891 | -
Protoporphyrin ferro-lyase | Protoporphyrin + Fe2+ => 2 H+ + Heme | cytosol | 4.99.1.1 | Cyan7425_4517 or Cyan7425_4619 | -
protoheme IX farnesyltransferase | H2O + Heme + Farnesyldiphosphate <=> PPi + hemeO | cytosol | 2.5.1.- | Cyan7425_1209 | -
rxn06456 | Hemoglobin <=> Heme + Globin | cytosol | - | - | -
(S)-4-Amino-5-oxopentanoate 4,5-aminomutase | 5-Aminolevulinate <=> L-Glutamate1-semialdehyde | cytosol | 5.4.3.8 | Cyan7425_4345 | -
Mg-protoporphyrin IX magnesium-lyase | H2O + ATP + Protoporphyrin + Mg => 2 H+ + ADP + Phosphate + Mg-protoporphyrin IX | cytosol | 6.6.1.1 | Cyan7425_0970 | -
S-adenosyl-L-methionine:magnesium-protoporphyrin-IX | S-Adenosyl-L-methionine + Mg-protoporphyrin IX => S-Adenosyl-homocysteine + Mg-Protoporphyrin IX 13-monomethyl ester | cytosol | 2.1.1.11 | Cyan7425_1601 | -
magnesium-protoporphyrin-IX 13-monomethyl ester,NADPH:oxygen | O2 + H+ + NADPH + Mg-Protoporphyrin IX 13-monomethyl ester => H2O + NADP + 13(1)-Hydroxy-Mg-protoporphyrin IX 13-monomethyl ester | cytosol | 1.14.13.81 | (Cyan7425_4340) or (Cyan7425_4781) | -
magnesium-protoporphyrin-IX 13-monomethyl ester,NADPH:oxygen | O2 + H+ + NADPH + 13(1)-Hydroxy-Mg-protoporphyrin IX 13-monomethyl ester => 2 H2O + NADP + 13(1)-Oxo-Mg-protoporphyrin IX 13-monomethyl ester | cytosol | 1.14.13.81 | (Cyan7425_4340) or (Cyan7425_4781) | -
magnesium-protoporphyrin-IX 13-monomethyl ester,NADPH:oxygen | O2 + H+ + NADPH + 13(1)-Oxo-Mg-protoporphyrin IX 13-monomethyl ester => 2 H2O + NADP + Divinylprotochlorophyllide | cytosol | 1.14.13.81 | (Cyan7425_4340) or (Cyan7425_4781) | -
chlorophyllide-a:NADP+ oxidoreductase | H+ + NADPH + Divinylprotochlorophyllide => NADP + Protochlorophyllide | cytosol | 1.3.1.75 | - | -
protochlorophyllide reductase | H+ + NADPH + Protochlorophyllide => NADP + Chlorophyllide | cytosol | 1.3.1.33 | Cyan7425_1998 | -
chlorophyllide-a:phytyl-diphosphate phytyltransferase | H+ + Chlorophyllide + Phytyl diphosphate <=> PPi + Chlorophyll a | cytosol | 2.5.1.62 | Cyan7425_3844 | -
protochlorophyllide reductase | 3 H2O + 2 ATP + Protochlorophyllide <=> 0.5 O2 + H+ + 2 ADP + 2 Phosphate + Chlorophyllide | cytosol | 1.18.-.- | Cyan7425_3666 and Cyan7425_3941 and Cyan7425_3939 | -
precorrin-6Y:NADP+ oxidoreductase | H+ + NADPH + Precorrin 6A => NADP + Precorrin 6B | cytosol | 1.3.1.54 | Cyan7425_5134 | -
S-Adenosyl-L-methionine:1-precorrin-6Y C5,15-methyltransferase | 2 S-Adenosyl-L-methionine + Precorrin 6B => 2 H+ + CO2 + 2 S-Adenosyl-homocysteine + Precorrin 8 | cytosol | 2.1.1.132 | Cyan7425_1286 | -
Precorrin 8X 11,12-methylmutase | H+ + Precorrin 8 => Hydrogenobyrinate | cytosol | 5.4.1.2 | Cyan7425_1281 or Cyan7425_1287 | -
hydrogenobyrinic acid a,c-diamide synthase | 2 H2O + 2 ATP + 2 L-Glutamine + Hydrogenobyrinate => 2 L-Glutamate + 2 H+ + 2 ADP + 2 Phosphate + Hydrogenobyrinate diamide | cytosol | 6.3.5.9 | Cyan7425_2994 | -
L-Glutamate:tRNA(Glu) ligase (AMP-forming) | L-Glutamate + ATP + tRNA-Glu => PPi + AMP + L-Glutamyl-tRNA-Glu | cytosol | 6.1.1.17 | Cyan7425_3196 | -
L-glutamate-semialdehyde: NADP+ | H+ + NADPH + L-Glutamyl-tRNA-Glu => NADP + tRNA-Glu + L-Glutamate1-semialdehyde | cytosol | 1.2.1.70 | Cyan7425_3501 | -
Cobyrinic acid A,C-diamide synthase | 2 H2O + 2 ATP + 2 L-Glutamine + Cobyrinate <=> 2 L-Glutamate + 2 H+ + 2 ADP + 2 Phosphate + Cob(II)yrinate diamide | cytosol | 6.3.1.- | Cyan7425_2994 | -
hydrogenobyrinic-acid-a,c-diamide:cobalt cobalt-ligase (ADP-forming) | H2O + ATP + Co2+ + Hydrogenobyrinate diamide => 3 H+ + ADP + Phosphate + Cob(II)yrinate diamide | cytosol | 6.6.1.2 | Cyan7425_2900 | -
S-Adenosyl-L-methionine:precorrin-3B C17-methyltransferase | S-Adenosyl-L-methionine + Precorrin 3B => 2 H+ + S-Adenosyl-homocysteine + Precorrin 4 | cytosol | 2.1.1.131 | Cyan7425_1675 | -
S-adenosyl-L-methionine:precorrin-4 C11 methyltransferase | S-Adenosyl-L-methionine + Precorrin 4 => H+ + S-Adenosyl-homocysteine + Precorrin 5 | cytosol | 2.1.1.133 | Cyan7425_1887 | -
ATP:cob(I)yrinic acid-a,c-diamide Cobeta-adenosyltransferase | ATP + Cob(I)yrinate diamide => H+ + Triphosphate + Adenosyl cobyrinate diamide | cytosol | 2.5.1.17 | Cyan7425_4817 | -
adenosylcobyric acid synthase (glutamine-hydrolysing) | 4 H2O + 4 ATP + 4 L-Glutamine + Adenosyl cobyrinate diamide => 4 L-Glutamate + 4 H+ + 4 ADP + 4 Phosphate + Adenosylcobyric acid | cytosol | 6.3.5.10 | Cyan7425_2747 | -
adenosylcobinamide amidohydrolase | Adenosylcobyric acid + 1-Aminopropan-2-ol => H2O + Adenosyl cobinamide | cytosol | 3.5.1.90 | Cyan7425_0418 | -
Adenosyl cobinamide kinase | ATP + Adenosyl cobinamide => H+ + ADP + Adenosyl cobinamide phosphate | cytosol | 2.7.1.156 | Cyan7425_0689 | -
Adenosyl cobinamide phosphate guanyltransferase | H+ + GTP + Adenosyl cobinamide phosphate => PPi + Adenosylcobinamide-GDP | cytosol | 2.7.7.62 | Cyan7425_0689 | -
Adenosylcobalamin 5'-phosphate synthase | Adenosylcobinamide-GDP + alpha-Ribazole => GMP + Calomide | cytosol | 2.7.8.26 | Cyan7425_3403 | -
adenosylcobyric acid:(R)-1-aminopropan-2-yl phosphate ligase | ATP + Adenosylcobyric acid + (R)-1-Aminopropan-2-yl phosphate => 2 H+ + ADP + Phosphate + Adenosyl cobinamide phosphate | cytosol | 6.3.1.10 | Cyan7425_0418 | -
adenosylcobyric acid:(R)-1-aminopropan-2-ol ligase (ADP-forming) | ATP + Adenosylcobyric acid + 1-Aminopropan-2-ol => H+ + ADP + Phosphate + Adenosyl cobinamide | cytosol | 6.3.1.10 | Cyan7425_0418 | -
precorrin-6A reductase | H+ + NADPH + Cobalt-precorrin 6 <=> NADP + Cobalt-precorrin 6B | cytosol | 1.3.1.54 | Cyan7425_5134 | -
precorrin-8X methylmutase | Cobalt-precorrin 8 <=> Cobyrinate | cytosol | 5.4.1.2 | Cyan7425_1281 or Cyan7425_1287 | -
Hemoglobin:oxygen oxidoreductase (alpha-methylene-oxydizing, | 3 O2 + FADH2 + Hemoglobin => 3 H2O + FAD + CO + Biliverdin + fe3 + Globin | cytosol | 1.14.99.3 | Cyan7425_4780 or Cyan7425_2962 | -
(3Z)-phycocyanobilin:ferredoxin oxidoreductase | 4 H+ + 2 Reduced ferredoxin + Biliverdin <=> 2 Oxidized ferredoxin + (3Z)-Phycocyanobilin | cytosol | 1.3.7.5 | Cyan7425_4845 | -
Fe(II):oxygen oxidoreductase | O2 + 4 H+ + 4 Fe2+ <=> 2 H2O + 4 fe3 | cytosol | 1.16.3.1 | Cyan7425_1007 or Cyan7425_1406 | -
Nicotinate-nucleotide:dimethylbenzimidazole | Nicotinate ribonucleotide + Dimethylbenzimidazole <=> H+ + Niacin + alpha-Ribazole 5'-phosphate | cytosol | 2.4.2.21 | Cyan7425_0342 | -
L-threonine-O-3-phosphate carboxy-lyase | H+ + L-Threonine phosphate => CO2 + (R)-1-Aminopropan-2-yl phosphate | cytosol | 4.1.1.81 | Cyan7425_2490 | -

Genes: Cyan7425_3196, Cyan7425_1073, Cyan7425_4968, Cyan7425_4517, Cyan7425_4619, Cyan7425_4345, Cyan7425_4844, Cyan7425_3559, Cyan7425_4408, Cyan7425_1891, Cyan7425_1998, Cyan7425_0970, Cyan7425_1032, Cyan7425_1601, Cyan7425_1286, Cyan7425_5134, Cyan7425_1281, Cyan7425_1287, Cyan7425_1675, Cyan7425_1887, Cyan7425_4817, Cyan7425_0689, Cyan7425_2747, Cyan7425_1197, Cyan7425_4340, Cyan7425_4781, Cyan7425_3844, Cyan7425_4780, Cyan7425_2962, Cyan7425_3501, Cyan7425_4845, Cyan7425_3403, Cyan7425_0418, Cyan7425_2900, Cyan7425_3666, Cyan7425_3941, Cyan7425_3939, Cyan7425_1209, Cyan7425_2994, Cyan7425_0342, Cyan7425_1007, Cyan7425_1406, Cyan7425_2490

Subsystem: Porphyrin and chlorophyll metabolism